seleno-amino acid detoxification and volatilization I

Organism: Arabidopsis thaliana
Source: AraCyc 15.0

Identifier: PWY-6931
Synonyms: Se volatilization I; Se-compound volatilization I; Se-amino acid detoxification and volatilization I; dimethyl selenide biosynthesis |
Pathway class: Seleno-Amino Acid Detoxification
Linked pathways: dimethyl selenide -> released as a volatile; seleno-L-methionine -> seleno-amino acid biosynthesis; hydrogen selenide -> selenate reduction
Evidence: experimental
References: PMID 15258164, 15245920, 1260159, 12376649, 15941393

Summary:
General Background

Selenium is an essential micronutrient for animals and humans but has not yet been proven to be an essential micronutrient for land plants [PMID 11683552, 16307305]. There is evidence, however, of Chlamydomonas proteins that contains a selenocysteine residue suggesting that algal species might also require Se0 [PMID 17105189, 12110581]. The health requirement of Se0 for humans and animals can be met by crops and forage plants that contain selenocompounds. Helianthus annuus among the oilseed crops was shown to be a good source for this micronutrient [PMID 15012198]. In addition, there is evidence that certain seleno-compounds, including selenomethionine and selenomethylselenocysteine, have anti-carcinogenic properties [PMID 14748935]. 

Despite its importance as a micronutrient, higher concentrations of Se0 are toxic to humans, other animals, and plants largely because transporters and enzymes involved in sulfur and sulfo-compound metabolism can often erroneously substitute Se0 for sulfur and can misincorporate seleno-amino acids into proteins [PMID 21913064, 12753978, 16661781]. 

In general, plants take up both selenate and selenite from soil. A series of reduction steps converts selenate to selenide / hydrogen selenide and this is assimilated into the seleno-amino acids selenocysteine and selenomethionine [PMID 19309459].

In Se accumulator plants, these seleno-amino acids may be modified to create storage compounds that are presumably sequestered in the vacuoles. Seasonal weeds like Silene gallica and Avena sterilis ludoviciana along with perennial weeds like Cirsium arvense employ this strategy and accumulate high amounts of Se0 in organic seleno-compounds [PMID 19800657]. Se accumulation can help to protect plants against attacks by prairie dogs, insects, and fungi (see refs in [PMID 21628258]).

Other plants, like Arabidopsis thaliana col generate seleno-compounds as well, but rather than storing them, they transform them into less toxic volatile compounds such as dimethyl selenide (DMSe) that can then be released from the plants [PMID 10759525]. This process is also called phytovolatilization [PMID 19656903]. 

While these strategies directly benefit the plants that employ them, they can also be put to use for the phytoremediation of seleniferous soils that contain dangerously high amounts of Se0. Numerous insights into endogenous seleno-compound metabolism in plants have been gained through efforts to engineer plants that show improved selenium phytoremediation abilities [PMID 15005814, 19800657, 19893365, 17445958, 10759525].

About This Pathway

To reduce the risk of misincorporating selenomethionine into proteins, this compound can be methylated to form the non-coding seleno-amino acid Se-methyl-Se-methionine. Some Se hyperaccumulating plants may sequester this compound.

Both Se-non-accumulators and accumulators may also further metabolize Se-methyl-Se-methionine to produce the volatile dimethyl selenide. This could occur in at least two manners. In the hyperaccumulator Spartina species, this may occur in a four-step process that involves the formation of the intermediate compound 3-dimethylselenopropionaldehyde. However, this intermediate is not likely produced in Arabidopsis and many other plants. Therefore, this one-step variant has been proposed. Formation of dimethyl selenide may be catalyzed by a putative methylmethionine / Se-methyl-Se-methionine hydrolase in Arabidopsis thaliana and other plants, but no such enzyme has been identified or characterized yet, particularly with respect to seleno-compound metabolism [PMID 12376649]. It is also possible that this reaction may happen spontaneously through chemical decomposition, but this would be expected to occur very slowly at physiological pH.

Roots may be the primary site of dimethyl selenide production (see citations in [PMID 9701603]).

Reactions in order:
1. S-adenosyl-L-methionine + seleno-L-methionine => S-adenosyl-L-homocysteine + Se-methyl-Se-L-methionine (EC 2.1.1.12; RXN-11062)
   enzyme: selenomethionine Se-methyltransferase, encoded by AT5G49810.1; evidence: experimental, PMID 12376649
2. Se-methyl-Se-L-methionine => dimethyl selenide (EC 4.4.1.11; RXN-11064)
   no enzyme is linked to this step in the database

Genes (1): MMT
